Pathway: NAD(+) biosynthesis
Organism: Bacteroides fragilis (strain ATCC 25285 / DSM 2151 / CCUG 4856 / JCM 11019 / LMG 10263 / NCTC 9343 / Onslow / VPI 2553 / EN-2)

Class: Cofactor biosynthesis

Sub-pathway: deamido-NAD(+) from nicotinate D-ribonucleotide
Step 1 of 1: Probable nicotinate-nucleotide adenylyltransferase, gene nadD (BF3501), UniProt Q5L9N8, EC 2.7.7.18
  nicotinate beta-D-ribonucleotide + ATP + H(+) = deamido-NAD(+) + diphosphate [RHEA:22860]
  Evidence for the pathway: by sequence model
